Text mining of the figure suggests these Homo sapiens genes: PIEZO1, CCND1, CDK4, MTOR

Caption: Piezo1 promotes tumorigenesis of prostate cancer. High expression of Piezo1 channel and its activation may induce Ca2+ influx. Subsequently, intracellular Ca2+ increase directly or indirectly activates Akt, mTOR, upregulating the expression of cyclin D1 and CDK4. Phosphorylation of Akt and mTOR, followed by activation of the cyclin D1/CDK4 complex, may facilitate cell survival, cell cycle progression, cell proliferation and migration, which in turn may promote the tumorigenesis of prostate cancer.
Paper: Mechanosensitive ion channel Piezo1 promotes prostate cancer development through the activation of the Akt/mTOR pathway and acceleration of cell cycle. Yu Han, et al. Int J Oncol. 2019 Sep;55(3):629-644. PMC6685593, F10
Pathway figure: Piezo1 promotes tumorigenesis of prostate cancer
